# PGD2 (made or released through Ptgds)
Organism: Mus musculus

Receptors in cell-cell communication lists:
- Ptgdr (Prostaglandin D2 receptor): listed by CellChatDB v2; Prostaglandin signalling; non-protein signaling; PMID 34949672, 21508345
- Ptgdr2 (Prostaglandin D2 receptor 2): listed by CellChatDB v2; Prostaglandin signalling; non-protein signaling; PMID 34949672, 21508345